Immune barriers in haematopoietic stem cell gene therapy
Immunological barriers to haematopoietic stem cell gene therapy. Carsten T. Charlesworth, et al. Nat Rev Immunol. 2022 Mar 17 ;22(12):719-733. PMC8929255, F4

Gene therapy of haematopoietic stem cells (HSCs) is challenged by various immune barriers of both innate and adaptive immune systems. a | Innate immune pathways that detect gene-therapy reagents include double-stranded DNA (dsDNA)-sensing pathways such as those mediated by Toll-like receptor 9 (TLR9) (not shown) and the cGAS–STING pathway; DNA damage response pathways such as through the kinase ATM and p53, which allow for detection of viral episomal DNA in the nucleus; RNA-sensing pathways such as through TLR3, TLR7, TLR8 and TLR13, or through retinoic acid-inducible gene I (RIG-I)-like receptors (RLRs), that allow for detection of synthetic or viral RNA; and pathways that allow for the detection of xenogeneic contaminants that can be present when gene-editing reagents such as Cas9 are produced in xenogeneic hosts, such as lipopolysaccharide (LPS) which can be detected by TLR4. The ability of HSCs to digest proteins via the proteasome and to present peptides from these proteins on MHC class I molecules is also shown. b | The adaptive immune system can also present significant challenges to the genetic engineering of HSCs, either when genetically edited cells are transplanted back into a patient or, potentially, if genetic engineering reagents were delivered to cells in vivo. T cells can recognize cells containing foreign proteins (either neoantigens introduced into HSCs or proteins used to genetically engineer them) through interaction with antigen-presenting MHC class I molecules, which leads to T cell activation and destruction of the genetically modified cell. Antibodies produced by B cells can neutralize viral vectors or gene-therapy proteins present in the bloodstream. AAV, adeno-associated virus; IFNγ, interferon-γ; TCR, T cell receptor; TNF, tumour necrosis factor.

Possible Homo sapiens genes, matched automatically to the figure's text: CGAS, ATM, TNF, IFNG
